# 30S small ribosomal subunit
Organism: Escherichia coli K-12
Complex Portal accession: CPX-3802
Also called: 30S subunit
Assembly: Hetero22-mer

Component of the ribosome, the site of protein biosynthesis resulting from translation of messenger RNA (mRNA). A ribosome is made two subunits - a smaller 30S subunit which binds to a larger subunit and the mRNA pattern, and a larger 50S subunit (CPX-3807) which binds to the tRNA, the amino acids, and the smaller subunit. When a ribosome finishes reading an mRNA molecule, these two subunits split apart. The 50S subunit acts as the decoding centre of the ribosome which brings mRNA and aminoacylated transfer (t)RNAs together, with the 16S ribosomal (r)RNA being required for the selection of the cognate tRNA. Guides the initiating start codon AUG of mRNA into position by recognizing the Shine-Dalgarno sequence, a complementary binding site about 8 base pairs upstream from the start codon. In order to form the translation complex with the 50S subunit, the 30S subunit must bind the Translation Initiation factor complex (CPX-2244), mRNA, and f-met-tRNA.

Properties: The mRNA entrance channel is formed mainly by proteins rpsC, rpsD, and rpsE.

Gene Ontology: cytosolic small ribosomal subunit (GO:0022627); cytoplasm (GO:0005737); cytoplasmic translation (GO:0002181); mRNA binding (GO:0003729)

Components:
rpsF (Small ribosomal subunit protein bS6, UniProt P02358), 1 copy
rpsG (Small ribosomal subunit protein uS7, UniProt P02359), 1 copy
rpsJ (Small ribosomal subunit protein uS10, UniProt P0A7R5), 1 copy
rpsK (Small ribosomal subunit protein uS11, UniProt P0A7R9), 1 copy
rpsL (Small ribosomal subunit protein uS12, UniProt P0A7S3), 1 copy
rpsM (Small ribosomal subunit protein uS13, UniProt P0A7S9), 1 copy
rpsP (Small ribosomal subunit protein bS16, UniProt P0A7T3), 1 copy
rpsR (Small ribosomal subunit protein bS18, UniProt P0A7T7), 1 copy
rpsS (Small ribosomal subunit protein uS19, UniProt P0A7U3), 1 copy
rpsT (Small ribosomal subunit protein bS20, UniProt P0A7U7), 1 copy
rpsB (Small ribosomal subunit protein uS2, UniProt P0A7V0), 1 copy
rpsC (Small ribosomal subunit protein uS3, UniProt P0A7V3), 1 copy
rpsD (Small ribosomal subunit protein uS4, UniProt P0A7V8), 1 copy
rpsE (Small ribosomal subunit protein uS5, UniProt P0A7W1), 1 copy
rpsH (Small ribosomal subunit protein uS8, UniProt P0A7W7), 1 copy
rpsI (Small ribosomal subunit protein uS9, UniProt P0A7X3), 1 copy
rpsO (Small ribosomal subunit protein uS15, UniProt P0ADZ4), 1 copy
rpsN (Small ribosomal subunit protein uS14, UniProt P0AG59), 1 copy
rpsQ (Small ribosomal subunit protein uS17, UniProt P0AG63), 1 copy
rpsA (Small ribosomal subunit protein bS1, UniProt P0AG67), 1 copy
rpsU (Small ribosomal subunit protein bS21, UniProt P68679), 1 copy
RNA URS00005CADE5_83333, 1 copy

Evidence: biological system reconstruction evidence based on inference from background scientific knowledge used in manual assertion (ECO:0005547)